MNXR206171: reaction in the MetaNetX namespace

Reaction: diphosphate + 3 H(+) + all-trans-nonaprenyl diphosphate = octaprenyl diphosphate + isopentenyl diphosphate
Mass and charge balanced.

The same reaction in each source database:
- VMH OCTT: all-trans-Octaprenyl diphosphate + Isopentenyl diphosphate => Diphosphate + all-trans-Nonaprenyl diphosphate; solanesyl diphosphate
